1-amino-2-phosphonomethylcyclopropanecarboxylic acid
organism not stated, Comparative Toxicogenomics Database, MeSH C523415

1-amino-2-phosphonomethylcyclopropanecarboxylic acid analog binds to protein:
- GRM4, GRM6, GRM8 (PMID 17602546)
